Low-complexity metabolic network model for the respiratory and fermentative metabolism of Escherichia coli
A low-complexity metabolic network model for the respiratory and fermentative metabolism of Escherichia coli. Ignace L. M. M. Tack, et al. PLoS One. 2018;13(8):e0202565. PMC6114798, F1

Glucose is converted to phosphoenolpyruvate (PEP) and pyruvate through the glycolysis pathway, indicated by the dashed line. Subsequently, under oxygen-rich conditions, pyruvate is converted to acetyl-CoA through the pyruvate dehydrogenase (PDH) enzyme complex, whereupon acetyl-CoA enters the tricarboxylic acid cycle (TCA) as citrate. Under oxygen-limited conditions, pyruvate reacts to lactic acid through the lactate dehydrogenase (LDH) pathway or to formic acid and acetyl-CoA by means of the pyruvate formate lyase (PFL) complex. In the absence of a functional TCA cycle at oxygen limitations, acetyl-CoA is transformed to acetic acid or ethanol.
